Ortholog: caspase 7
KEGG ortholog K04397
Symbol: CASP7
EC: 3.4.22.60

Pathways:
* Efferocytosis (map04148)
* Apoptosis (map04210)
* Apoptosis - fly (map04214)
* Apoptosis - multiple species (map04215)
* Cytosolic DNA-sensing pathway (map04623)
* TNF signaling pathway (map04668)
* Non-alcoholic fatty liver disease (map04932)
* Alzheimer disease (map05010)
* Pathways of neurodegeneration - multiple diseases (map05022)
* Pathogenic Escherichia coli infection (map05130)
* Salmonella infection (map05132)
* Pertussis (map05133)
* Legionellosis (map05134)
* Pathways in cancer (map05200)
* Lipid and atherosclerosis (map05417)

Functional classification:
* KEGG Orthology (KO) > Brite Hierarchies > Protein families: metabolism > Peptidases and inhibitors
* Enzymes > 3. Hydrolases > 3.4  Acting on peptide bonds (peptidases) > 3.4.22  Cysteine endopeptidases > 3.4.22.60  caspase-7
* Peptidases and inhibitors > Cysteine peptidases > Family C14: caspase family

Genes in model organisms:
* Homo sapiens (human): CASP7
* Mus musculus (house mouse): Casp7
* Drosophila melanogaster (fruit fly): Decay, Drice
* Rattus norvegicus (rat): Casp7
* Danio rerio (zebrafish): casp21, casp7, 798445

Cross-references:
* GO: 0097200

References:
* Juan TS et al. Identification and mapping of Casp7, a cysteine protease resembling CPP32 beta, interleukin-1 beta converting enzyme, and CED-3. Genomics 40:86-93 (1997) PMID:9070923
* Brentnall M et al. Caspase-9, caspase-3 and caspase-7 have distinct roles during intrinsic apoptosis. BMC Cell Biol 14:32 (2013) doi:10.1186/1471-2121-14-32
* Fraser AG and Evan GI. Identification of a Drosophila melanogaster ICE/CED-3-related protease, drICE. EMBO J 16:2805-13 (1997) PMID:9184225
